Automatic matches of the figure's words to Homo sapiens gene names (unchecked): SIK1, PER1, FOS, JUN, PER2

Caption: Molecular photoentrainment of the SCN. The light-induced release of glutamate and pituitary adenylate cyclase-activating polypeptide (PACAP) from the RHT nerve terminals leads to a rise in intracellular Ca2+ and cAMP levels in the SCN. These trigger a cascade of events including activation of protein kinase A (PKA), which activates the transcription factor cAMP response element-binding protein (CREB), together with co-activators such as CREB-regulated transcription coactivator 1 (CRTC1). This leads to the upregulation of CRE-driven genes, including the core clock component, Per1 (1). In addition, Sik1 is upregulated, which feedbacks on the CREB pathway by phosphorylation of CRTC1. This deactivates CRTC1 leading to a decline in CREB-induced gene transcription and therefore a decline in Per1 expression (2). In parallel, the activation of ERK1/2 by Ca2+ influx leads to the upregulation of the immediate-early transcription factors JUN and FOS. These heterodimerise to form AP-1, which drives Per2 transcription leading to an increase in Per2 expression (3). Adenosine, which accumulates in the extracellular space during wakefulness, modulates these light-activated signalling pathways. Adenosine predominantly signals through the Gi (inhibitory) coupled A1 receptor in the SCN, which results in a decrease in intracellular cAMP and Ca2+ levels, and therefore a downregulation of the subsequent signalling events (4). Figure created with BioRender.com.
Paper: Photic Entrainment of the Circadian System. Anna Ashton, et al. Int J Mol Sci. 2022 Jan;23(2):729. PMC8775994, F3
Pathway figure: Photic Entrainment of the Circadian System
